References for The Two-Partner Secretion (TPS) Family (TC 1.B.20)
============================================================

Aoki, S.K., J.C. Malinverni, K. Jacoby, B. Thomas, R. Pamma, B.N. Trinh, S. Remers, J. Webb, B.A. Braaten, T.J. Silhavy, and D.A. Low. (2008). Contact-dependent growth inhibition requires the essential outer membrane protein BamA (YaeT) as the receptor and the inner membrane transport protein AcrB. Mol. Microbiol. 70: 323-340.
Aoki, S.K., R. Pamma, A.D. Hernday, J.E. Bickham, B.A. Braaten, and D.A. Low. (2005). Contact-dependent inhibition of growth in Escherichia coli. Science 309: 1245-1248.
Basso, P., M. Ragno, S. Elsen, E. Reboud, G. Golovkine, S. Bouillot, P. Huber, S. Lory, E. Faudry, and I. Attrée. (2017). Pseudomonas aeruginosa Pore-Forming Exolysin and Type IV Pili Cooperate To Induce Host Cell Lysis. MBio 8:.
Baud, C., H. Hodak, E. Willery, H. Drobecq, C. Locht, M. Jamin, and F. Jacob-Dubuisson. (2009). Role of DegP for two-partner secretion in Bordetella. Mol. Microbiol. 74: 315-329.
Baud, C., J. Guérin, E. Petit, E. Lesne, E. Dupré, C. Locht, and F. Jacob-Dubuisson. (2014). Translocation path of a substrate protein through its Omp85 transporter. Nat Commun 5: 5271.
Brumbach, K.C., B.D. Eason, and L.K. Anderson. (2007). The Serratia-type hemolysin of Chromobacterium violaceum. FEMS Microbiol. Lett. 267: 243-250.
Buscher, A.Z., S. Grass, J. Heuser, R. Roth, and J.W. St Geme JW III. (2006). Surface anchoring of a bacterial adhesin secreted by the two-partner secretion pathway. Mol. Microbiol. 61: 470-83.
Choi, P.S., A.J. Dawson, and H.D. Bernstein. (2007). Characterization of a novel two-partner secretion system in Escherichia coli O157:H7. J. Bacteriol. 189: 3452-3461.
Clantin, B., A.S. Delattre, P. Rucktooa, N. Saint, A.C. Méli, C. Locht, F. Jacob-Dubuisson, and V. Villeret. (2007). Structure of the Membrane Protein FhaC: A Member of the Omp85-TpsB Transporter Superfamily. Science. 317(5840):957-961.
Delattre, A.S., B. Clantin, N. Saint, C. Locht, V. Villeret, and F. Jacob-Dubuisson. (2010). Functional importance of a conserved sequence motif in FhaC, a prototypic member of the TpsB/Omp85 superfamily. FEBS J. 277: 4755-4765.
Duret, G., M. Szymanski, K.J. Choi, H.J. Yeo, and A.H. Delcour. (2008). The TpsB Translocator HMW1B of Haemophilus influenzae Forms a Large Conductance Channel. J. Biol. Chem. 283: 15771-15778.
Elsen, S., P. Huber, S. Bouillot, Y. Couté, P. Fournier, Y. Dubois, J.F. Timsit, M. Maurin, and I. Attrée. (2014). A type III secretion negative clinical strain of Pseudomonas aeruginosa employs a two-partner secreted exolysin to induce hemorrhagic pneumonia. Cell Host Microbe 15: 164-176.
Faure, L.M., S. Garvis, S. de Bentzmann, and S. Bigot. (2014). Characterization of a novel two-partner secretion system implicated in the virulence of Pseudomonas aeruginosa. Microbiology 160: 1940-1952.
Gentile, G.L., A.S. Rupert, L.I. Carrasco, E.M. Garcia, N.G. Kumar, S.W. Walsh, and K.K. Jefferson. (2020). Identification of a cytopathogenic toxin from. J. Bacteriol. [Epub: Ahead of Print]
Guédin, S., E. Willery, J. Tommassen, E. Fort, H. Drobecq, C. Locht and F. Jacob-Dubuisson (2000). Novel topological features of FhaC, the outer membrane transporter involved in the secretion of the Bordetella pertussis filamentous hemagglutinin. J. Biol. Chem. 275: 30202-30210.
Guerin J., Baud C., Touati N., Saint N., Willery E., Locht C., Vezin H. and Jacob-Dubuisson F. (2014). Conformational dynamics of protein transporter FhaC: large-scale motions of plug helix. Mol Microbiol. 92(6):1164-76.
Guerin J., Saint N., Baud C., Meli AC., Etienne E., Locht C., Vezin H. and Jacob-Dubuisson F. (2015). Dynamic interplay of membrane-proximal POTRA domain and conserved loop L6 in Omp85 transporter FhaC. Mol Microbiol. 98(3):490-501.
Guerin, J., I. Botos, Z. Zhang, K. Lundquist, J.C. Gumbart, and S.K. Buchanan. (2020). Structural insight into toxin secretion by contact-dependent growth inhibition transporters. Elife 9:.
Hertle, R. (2005). The family of Serratia type pore forming toxins. Curr. Prot. Pept. Sci. 6: 313-325.
Hertle, R., S. Brutsche, W. Groeger, S. Hobbie, W. Kock, U. Könninger, and V. Braun. (1997). Specific phosphatidylethanolamine dependence of Serratia marcescens cytotoxin activity. Mol. Microbiol. 26: 853-865.
Hirono, I., N. Tange, and T. Aoki. (1997). Iron-regulated haemolysin gene from Edwardsiella tarda. Mol. Microbiol. 24: 851-856.
Hodak, H., B. Clantin, E. Willery, V. Villeret, C. Locht, and F. Jacob-Dubuisson. (2006). Secretion signal of the filamentous haemagglutinin, a model two-partner secretion substrate. Mol. Microbiol. 61: 368-382.
Jacob-Dubuisson, F., B. Kehoe, E. Willery, N. Reveneau , C. Locht, and D.A. Relman. (2000). Molecular characterization of Bordetella bronchiseptica filamentous haemagglutinin and its secretion machinery. Microbiology 146: 1211-1221.
Jacob-Dubuisson, F., C. Buisine, E. Willery, G. Renauld-Mongénie, and C. Locht. (1997). Lack of fundamental complementation between Bordetella pertussis filamentous hemagglutinin and Proteus mirabilis HpmA hemolysin secretion machineries. J. Bacteriol. 179: 775-783.
Jacob-Dubuisson, F., C. El-Hamel, N. Saint, S. Guèdin, E. Willery, G. Molle, and C. Locht. (1999). Channel formation by FhaC, the outer membrane protein involved in the secretion of the Bordetella pertussis filamentous hemagglutinin. J. Biol. Chem. 274: 37731-37735.
Jacob-Dubuisson, F., V. Villeret, B. Clantin, A.S. Delattre, and N. Saint. (2009). First structural insights into the TpsB/Omp85 superfamily. Biol Chem 390: 675-684.
Könninger, U.W., S. Hobbie, R. Benz, and V. Braun. (1999). The haemolysin-secreting ShlB protein of the outer membrane of Serratia marcescens: determination of surface-exposed residues and formation of ion-permeable pores by ShlB mutants in artificial lipid bilayer membranes. Mol. Microbiol. 32: 1212-1225.
Li, H., S. Grass, T. Wang, T. Liu, and J.W. St Geme 3rd. (2007). Structure of the Haemophilus influenzae HMW1B translocator protein: evidence for a twin pore. J. Bacteriol. 189: 7497-7502.
Mazar, J., and P.A. Cotter. (2007). New insight into the molecular mechanisms of two-partner secretion. Trends Microbiol. 15: 508-515.
Méli, A.C., H. Hodak, B. Clantin, C. Locht, G. Molle, F. Jacob-Dubuisson, and N. Saint. (2006). Channel properties of TpsB transporter FhaC point to two functional domains with a C-terminal protein-conducting pore. J. Biol. Chem. 281: 158-166.
Meli, A.C., M. Kondratova, V. Molle, L. Coquet, A.V. Kajava, and N. Saint. (2009). EtpB is a pore-forming outer membrane protein showing TpsB protein features involved in the two-partner secretion system. J. Membr. Biol. 230: 143-154.
Nikolakakis, K., S. Amber, J.S. Wilbur, E.J. Diner, S.K. Aoki, S.J. Poole, A. Tuanyok, P.S. Keim, S. Peacock, C.S. Hayes, and D.A. Low. (2012). The toxin/immunity network of Burkholderia pseudomallei contact-dependent growth inhibition (CDI) systems. Mol. Microbiol. 84: 516-529.
Palmer, K.L. and R.S. Munson, Jr. (1995). Cloning and characterization of the genes encoding the hemolysin of Haemophilus ducreyi. Mol. Microbiol. 18: 821-830.
Poole, K., E. Schiebel, and V. Braun. (1988). Molecular characterization of the hemolysin determinant of Serratia marcescens. J. Bacteriol. 170: 3177-3188.
Schmitt, C., D. Turner, M. Boesl, M. Abele, M. Frosch, and O. Kurzai. (2007). A functional two-partner secretion system contributes to adhesion of Neisseria meningitidis to epithelial cells. J. Bacteriol. 189: 7968-7976.
Sicoli, G., A. Konijnenberg, J. Guérin, S. Hessmann, E. Del Nero, O. Hernandez-Alba, S. Lecher, G. Rouaut, L. Müggenburg, H. Vezin, S. Cianférani, F. Sobott, R. Schneider, and F. Jacob-Dubuisson. (2022). Large-Scale Conformational Changes of FhaC Provide Insights Into the Two-Partner Secretion Mechanism. Front Mol Biosci 9: 950871.
Surana, N.K., A.Z. Buscher, G.G. Hardy, S. Grass, T. Kehl-Fie, and J.W. St Geme, 3rd. (2006). Translocator proteins in the two-partner secretion family have multiple domains. J. Biol. Chem. 281: 18051-18058.